ZMYND11 (zinc finger MYND-type containing 11)
Homo sapiens, CollecTRI2

Regulator class: transcription cofactor
Content: signed links from curated resources and from text mining of abstracts (ExTRI2); counts in brackets are statements of an increase or a decrease

Activated targets (4):
- IFNB1 (interferon beta 1): ExTRI2; PMID 19795416
- IL6 (interleukin 6): ExTRI2, TRRUST (2 up, 0 down); PMID 19379743, 20138174
- MAPK8 (mitogen-activated protein kinase 8): ExTRI2 (2 up, 0 down); PMID 16382137
- MYC (MYC proto-oncogene, bHLH transcription factor): ExTRI2; PMID 36848313

Repressed targets (2):
- ACKR3 (atypical chemokine receptor 3): ExTRI2; PMID 31283782
- CDKN1A (cyclin dependent kinase inhibitor 1A): ExTRI2; PMID 17721438

Targets with no sign in the literature, given a positive sign by the database's default rules (1):
- IGHD (immunoglobulin heavy constant delta): ExTRI2; PMID 34873043
